RHEA:81543: (2E,6E)-farnesyl diphosphate = (-)-isosativene + diphosphate

Left side:
- (2E,6E)-farnesyl diphosphate [2-trans,6-trans-farnesyl diphosphate(3−)]: CHEBI:175763; formula C15H25O7P2, charge -3; SMILES CC(C)=CCC/C(C)=C/CC/C(C)=C/COP(=O)([O-])OP(=O)([O-])[O-]
Right side:
- (-)-isosativene [(−)-isosativene]: CHEBI:231814; formula C15H24, charge 0; SMILES C=C1[C@@H]2C[C@H]3[C@@H](C2)[C@]1(C)CC[C@H]3C(C)C
- diphosphate [diphosphate(3−)]: CHEBI:33019; formula HO7P2, charge -3; SMILES O=P([O-])([O-])OP(=O)([O-])O
Reaction SMILES (left to right): CC(C)=CCC/C(C)=C/CC/C(C)=C/COP(=O)([O-])OP(=O)([O-])[O-]>>C=C1[C@@H]2C[C@H]3[C@@H](C2)[C@]1(C)CC[C@H]3C(C)C.O=P([O-])([O-])OP(=O)([O-])O
Status: approved, chemically balanced.

Literature: PMID:38417166
